EC 1.8.1.15, mycothione reductase (SABIO-RK enzyme)
Other names: mycothiol:NAD(P)+ oxidoreductase; mycothiol-disulfide reductase
Class: Oxidoreductases > Acting on a sulfur group of donors > With NAD(+) or NADP(+) as acceptor

Reactions measured:
- NAD+ + 2 Mycothiol <-> NADH + H+ + Mycothione
- NADP+ + 2 Mycothiol <-> H+ + NADPH + Mycothione
- H+ + NADPH + Desmyoinositol mycothione <-> NADP+ + 2 Desmyoinositol mycothiol
- H+ + NHDPH + Desmyoinositol mycothione <-> NHDP+ + 2 Desmyoinositol mycothiol
- NADH + H+ + Desmyoinositol mycothione <-> NAD+ + 2 Desmyoinositol mycothiol
- H+ + Deamino-NADH + Desmyoinositol mycothione <-> Nicotinamide hypoxanthine dinucleotide + 2 Desmyoinositol mycothiol
- H+ + thio-NADPH + Desmyoinositol mycothione <-> thio-NADP+ + 2 Desmyoinositol mycothiol
- H+ + thio-NADH + Desmyoinositol mycothione <-> thio-NAD+ + 2 Desmyoinositol mycothiol
- H+ + alpha-NADPH + Desmyoinositol mycothione <-> alpha-NADP+ + 2 Desmyoinositol mycothiol
- H+ + NADPH + 5,5'-Dithiobis(2-nitrobenzoic acid) <-> NADP+ + 2 2-Nitro-5-thiobenzoic acid
- H+ + NADPH + 2,6-Dimethyl-1,4-benzoquinone <-> NADP+ + 2,6-Dimethylhydroquinone
- H+ + NADPH + 5-Hydroxy-1,4-naphthoquinone <-> NADP+ + 1,4,5-Naphthalenetriol
- 2 H+ + 2 NADPH + Naphthazarin <-> 2 NADP+ + 5,8-Dihydroxy-hydronaphthoquinone
- H+ + NADPH + Menadione <-> NADP+ + Menadiol